POR (P450 (cytochrome) oxidoreductase)
Signalling relations curated in SPIKE. Organism: Homo sapiens.

Interacts with: XRCC6 (IP) [PMID 16169070]